A human gene variant entry

[Variations]
- mutations; OmimVar: 154545

[Networks]
- Complement cascade (nt06513)

[Diseases]
- Mannose-binding lectin pathway component defects (H00105)

The variant described above: MBL2 mutation
KEGG variant 4153v1, Homo sapiens
Type: Loss of function
Gene: MBL2  mannose-binding protein C precursor

[References]
- Summerfield JA et al. Mannose binding protein gene mutations associated with unusual and severe infections in adults. Lancet 345:886-9 (1995) PMID:7707811
